MNXR203682: N-acetyllactosaminidase

Reaction: lactose (MNXM1104432) + N-acetyllactosamine (MNXM729847) = beta-D-Gal-(1->4)-beta-D-GlcNAc-(1->3)-beta-D-Gal-(1->4)-D-Glc (MNXM1107692) + H2O (WATER)
Mass and charge balanced.
Compounds:
- lactose (MNXM1104432; chebi:17716), C12H22O11, charge 0, SMILES OC[C@H]1O[C@@H](O[C@H]2[C@H](O)[C@@H](O)C(O)O[C@@H]2CO)[C@H](O)[C@@H](O)[C@H]1O
- N-acetyllactosamine (MNXM729847; chebi:16153), C14H25NO11, charge 0, SMILES CC(=O)N[C@@H]1[C@@H](O)[C@H](O[C@@H]2O[C@H](CO)[C@H](O)[C@H](O)[C@H]2O)[C@@H](CO)O[C@H]1O
- beta-D-Gal-(1->4)-beta-D-GlcNAc-(1->3)-beta-D-Gal-(1->4)-D-Glc (MNXM1107692; chebi:60239), C26H45NO21, charge 0, SMILES CC(=O)N[C@H]1[C@H](O[C@H]2[C@@H](O)[C@@H](CO)O[C@@H](O[C@H]3[C@H](O)[C@@H](O)C(O)O[C@@H]3CO)[C@@H]2O)O[C@H](CO)[C@@H](O[C@@H]2O[C@H](CO)[C@H](O)[C@H](O)[C@H]2O)[C@@H]1O
- H2O (WATER; mnx:WATER), H2O, charge 0, SMILES [H]O[H]
EC numbers: 3.2.1.227 (N-acetyllactosaminidase)

The same reaction in each source database:
- Rhea 83143: beta-D-Gal-(1->4)-beta-D-GlcNAc-(1->3)-beta-D-Gal-(1->4)-D-Glc + H2O = N-acetyllactosamine + lactose
